PEX8 (SGD:S000003309)
Organism: Saccharomyces cerevisiae S288C
Type: Gene Ontology causal activity model

Annotated activities:
- PEX8 acts in protein import into peroxisome matrix [mutant phenotype: PMID 10652355]
- PEX8 has protein-macromolecule adaptor activity [direct assay: PMID 12667447]
Other statements:
- PEX8 (part of peroxisomal importomer complex) [direct assay: PMID 22375831]